Reaction: Fluorene + Oxygen + 2 H+ <=> 1,2-Dihydroxyfluorene
KEGG reaction R05542

Equation:
Fluorene + Oxygen + 2 H+ <=> 1,2-Dihydroxyfluorene

Compounds:
Oxygen (C00007, O2)
H+ (C00080, H)
Fluorene (C07715, C13H10)
1,2-Dihydroxyfluorene (C07724, C13H10O2)

Substrate-product pairs:
Fluorene / 1,2-Dihydroxyfluorene (RC01413)

Pathways:
Polycyclic aromatic hydrocarbon degradation (map00624)
Microbial metabolism in diverse environments (map01120)
